ZNF281 (zinc finger protein 281)
Signalling relations curated in SPIKE. Organism: Homo sapiens.

Upstream: ATR regulates (effect not stated) ZNF281 by phosphorylation. Stokes et al (Comb Lab) [Stokes 2007, PMID 18077418]
Upstream: ATM regulates (effect not stated) ZNF281 by phosphorylation [Matsuoka 2007, PMID 17525332]
Interacts with: MED19 (Y2H) [PMID 17145710]